Pathway: L-isoleucine biosynthesis
Organism: Salinispora tropica (strain ATCC BAA-916 / DSM 44818 / JCM 13857 / NBRC 105044 / CNB-440)

Class: Amino-acid biosynthesis

Sub-pathway: L-isoleucine from 2-oxobutanoate
Step 2 of 4: Ketol-acid reductoisomerase (NADP(+)), gene ilvC (Strop_1235), UniProt A4X4A5, EC 1.1.1.86
  (2R)-2,3-dihydroxy-3-methylbutanoate + NADP(+) = (2S)-2-acetolactate + NADPH + H(+) [RHEA:22068]
  (2R,3R)-2,3-dihydroxy-3-methylpentanoate + NADP(+) = (S)-2-ethyl-2-hydroxy-3-oxobutanoate + NADPH + H(+) [RHEA:13493]
  Cofactors: Mg(2+)
  Function: Involved in the biosynthesis of branched-chain amino acids (BCAA). Catalyzes an alkyl-migration followed by a ketol-acid reduction of (S)-2-acetolactate (S2AL) to yield (R)-2,3-dihydroxy-isovalerate. In the isomerase reaction, S2AL is rearranged via a Mg-dependent methyl migration to produce 3-hydroxy-3-methyl-2-ketobutyrate (HMKB). In the reductase reaction, this 2-ketoacid undergoes a metal-dependent reduction by NADPH to yield (R)-2,3-dihydroxy-isovalerate.
  Evidence for the pathway: by sequence model
